Target: CSNK1A1
Organism: Homo sapiens
Identifier: P48729
Protein name: Casein kinase I isoform alpha

Regulation collected from pathway and interaction resources:
1. AXIN1 (Axin-1) activates CSNK1A1 [HINT, HPRD, NetPath, SPIKE; PMID 22682247, 26496610, 11884395, 17318175, 11955436, 19244247, 12000790]
2. FAM83G (Scaffolding CK1 anchoring protein G) activates CSNK1A1 [BioGRID, HINT, IntAct, SIGNOR; PMID 33361334, 29789297, 32707033, 33961781, 35271311]
3. FAM83H (Scaffolding CK1 anchoring protein H) activates CSNK1A1 [HINT, IntAct, SIGNOR; PMID 26496610, 29789297, 32707033, 33961781, 35271311]
4. FAM83B (Scaffolding CK1 anchoring protein B) activates CSNK1A1 [HINT, IntAct, SIGNOR; PMID 29789297, 32707033, 35271311]
5. FAM83D (Scaffolding CK1 anchoring protein D) activates CSNK1A1 [HINT, IntAct, SIGNOR; PMID 29789297, 33961781, 35271311]
6. CRBN+CUL4A+DDB1+RBX1 complex inhibits CSNK1A1 [SIGNOR; PMID 26131937]
7. FAM83A (Scaffolding CK1 anchoring protein A) activates CSNK1A1 [SIGNOR; PMID 29789297]
8. FAM83C (Scaffolding CK1 anchoring protein C) activates CSNK1A1 [IntAct, SIGNOR; PMID 29789297]
9. FAM83E (Scaffolding CK1 anchoring protein E) activates CSNK1A1 [SIGNOR; PMID 29789297]
10. FAM83F (Scaffolding CK1 anchoring protein F) activates CSNK1A1 [SIGNOR; PMID 29789297]
11. PML (Protein PML) activates CSNK1A1 [SPIKE; PMID 18246126]
12. PRKACA (cAMP-dependent protein kinase catalytic subunit alpha) acts on CSNK1A1 [PhosphoSite, iPTMnet; PMID 19860830]
13. Signalling regulators without a cited paper, each activates CSNK1A1: CALM1, CALM2, CALM3, CDC42, FZD3, FZD6, PPP3CA, PPP3CB, PPP3R1, WNT11, WNT4, WNT5A, WNT6 [Wang]
14. Signalling regulators without a cited paper, each inhibits CSNK1A1: MAP3K1 [Wang]
15. FOXP3 (Forkhead box protein P3) regulates transcription of CSNK1A1 [HTRIdb; PMID 20554955]
16. SOX17 (Transcription factor SOX-17) represses transcription of CSNK1A1 [ExTRI, NTNU.Curated, TRRUST, DoRothEA confidence D; PMID 24407731]
17. hsa-miR-155-5p targets the mRNA of CSNK1A1 [miRTarBase; PMID 22350414]
18. Phosphorylation at Ser218 by PRKACA [PhosphoSite]
19. Phosphorylation at Ser242 by PRKACA [PhosphoSite]
20. Phosphorylation at Ser246 by PRKACA [PhosphoSite]
21. Phosphorylation at Ser270 by PRKACA [PhosphoSite]
22. Binding partners, no direction known: BCL10+CARD11+MALT1 [SPIKE; PMID 19118383]; CRBN [HINT, IntAct; PMID 26131937, 26909574, 34489457, 35780831]; MAPT [BioGRID, HINT; PMID 7532213, 9771888]; OCLN [HPRD, SPIKE; PMID 16616143]

Intercellular roles and location: intracellular, receptor
SIGNOR pathways: WNT Signaling
NetPath pathways: Tumor necrosis factor (TNF) alpha; Wnt
SignaLink pathways: WNT